Relations of Homo sapiens GTF2I-AS1 in Comparative Toxicogenomics Database, through Pathway Commons

GTF2I-AS1 is affected by sodium arsenite [PMID 34032870].